Target: protein phosphatase 2 catalytic subunit alpha
Class: enzyme
Family: Protein phosphatase catalytic subunits
Genes: human PPP2CA; mouse Ppp2ca; rat Ppp2ca

Ligands:
1. Approved drug: cantharidin (inhibitor, inhibition; pIC50 6.7; human; PMID 20888768)
2. calyculin A (inhibitor, inhibition; pIC50 8.7; human; PMID 11814804)
3. microcystin-LR (inhibitor, inhibition; pIC50 9.0-10.0; human; PMID 9354230)
4. okadaic acid (inhibitor, inhibition; pIC50 9.0; human; PMID 11814804)